The Integral Membrane Carbonic Anhydrase XI (CA9) Family (TC 8.A.164)

Transporter Classification Database family. Class 8: Accessory Factors Involved in Transport; subclass 8.A: Auxiliary transport proteins.

The Integral Membrane Carbonic Anhydrase XI (CA9) Family Carbonic anhydrase IX (CA9), a pH-regulating transmembrane protein, is highly expressed in solid tumors, and particularly in clear cell renal cell carcinoma (ccRCC). The catalytic mechanisms of CA9 are well defined. Xu et al. 2020 confirmed that the mRNA expression of CA9 in ccRCC was significantly higher than that in para-carcinoma tissues. CA9 knockdown upregulated oxidative phosphorylation-associated proteins and increased mitochondrial biogenesis, resulting in the reversal of the Warburg phenotype and the inhibition of cell growth. Thus, CA9 knockdown upregulated mitochondrial arginase 2 (ARG2), leading to the accumulation of putrescine, which suppressed ccRCC proliferation. Surfaceomics analysis revealed that CA9 knockdown downregulated proteins associated with extracellular matrix (ECM)-receptor interaction and cell adhesion, resulting in decreased cell migration. CA9 silencing also downregulated amino acid transporters, leading to reduced cellular amino acids. Thus, CA9 promotes proliferation via metabolic reprogramming (Xu et al. 2020).